NADP(3-) (Homo sapiens): relations recorded in Recon X
Pathway Commons derived these pairs by rule from the database's reactions. Any PMIDs belong to those reactions, and may not test the pair.

NADP(3-) is produced from ATP(4-) [PMID 11594753, 23212377, 24847004]; NAD(1-) [PMID 2005110, 8616157, 10673423, 11594753, 23212377, 24847004 and 2 more].
NADP(3-) is used to produce ADP-D-ribose 2'-phosphate(4-) [PMID 8382685, 8394137]; nicotinamide [PMID 8382685, 8394137].
NADP(3-) reacts with water [PMID 8382685, 8394137].